Terpenoid biosynthesis in Streptomyces pristinaespiralis (strain ATCC 25486 / DSM 40338 / CBS 914.69 / JCM 4507 / KCC S-0507 / NBRC 13074 / NRRL 2958 / 5647)

Class: Secondary metabolite biosynthesis

Member: Pristinol synthase, gene SSDG_01120, UniProt B5H7H3, EC 4.2.3.182
  (2E,6E)-farnesyl diphosphate + H2O = (+)-(2S,3R,9R)-pristinol + diphosphate [RHEA:54372] PMID:27403888
  Cofactors: Mg(2+)
  Function: Catalyzes the conversion of (2E,6E)-farnesyl diphosphate (FPP) to yield a new 5-8 bicyclic (pristinane) sesquiterpenol (+)-(2S,3R,9R)-pristinol via a 1,11-cyclization, which requires the abstraction of the pyrophosphate from FPP to yield the humulyl cation. The only accepted substrate is farnesyl diphosphate (FPP).
  Evidence for the pathway: curator inference
Member: Selina-4(15),7(11)-diene synthase ((2E,6E)-farnesyl diphosphate cyclizing), gene SSDG_02809, UniProt B5HDJ6, EC 4.2.3.181
  (2E,6E)-farnesyl diphosphate = selina-4(15),7(11)-diene + diphosphate [RHEA:54112] PMID:23307484, PMID:24890698
  Cofactors: Mg(2+)
  Evidence for the pathway: curator inference (PMID:23307484)
